MNXR191858: reaction in the MetaNetX namespace

Reaction: 2 L-dehydroascorbate + 2 H2O = 2 L-ascorbate + O2
Mass and charge balanced.
Compounds:
- L-dehydroascorbate (MNXM1108063; chebi:58539), C6H5O6, charge -1, SMILES O=C1O[C-]([C@@H](O)CO)C(=O)C1=O
- H2O (WATER; mnx:WATER), H2O, charge 0, SMILES [H]O[H]
- L-ascorbate (MNXM727871; chebi:38290), C6H7O6, charge -1, SMILES O=C1O[C@H]([C@@H](O)CO)C([O-])=C1O
- O2 (MNXM735438; chebi:15379), O2, charge 0, SMILES O=O

The same reaction in each source database:
- Rhea 13605: 2 L-ascorbate + O2 = 2 L-dehydroascorbate + 2 H2O
